Equation: L-seryl-[pyruvate dehydrogenase E1 alpha subunit] + ATP = O-phospho-L-seryl-[pyruvate dehydrogenase E1 alpha subunit] + ADP + H(+)
Left side:
- L-seryl-[pyruvate dehydrogenase E1 alpha subunit]: GENERIC:13689; reactive part L-serine residue (CHEBI:29999)
- ATP [ATP(4−)]: CHEBI:30616; formula C10H12N5O13P3, charge -4; SMILES Nc1ncnc2c1ncn2[C@@H]1O[C@H](COP(=O)([O-])OP(=O)([O-])OP(=O)([O-])[O-])[C@@H](O)[C@H]1O
Right side:
- O-phospho-L-seryl-[pyruvate dehydrogenase E1 alpha subunit]: GENERIC:13690; reactive part O-phospho-L-serine residue (CHEBI:83421)
- ADP [ADP(3−)]: CHEBI:456216; formula C10H12N5O10P2, charge -3; SMILES Nc1ncnc2c1ncn2[C@@H]1O[C@H](COP(=O)([O-])OP(=O)([O-])[O-])[C@@H](O)[C@H]1O
- H(+) [hydron]: CHEBI:15378; formula H, charge 1; SMILES [H+]
Reaction SMILES (left to right): *N[C@@H](CO)C(*)=O.NC1=NC=NC2=C1N=CN2[C@@H]1O[C@H](COP(=O)([O-])OP(=O)([O-])OP(=O)([O-])[O-])[C@@H](O)[C@H]1O>>*N[C@@H](COP(=O)([O-])[O-])C(*)=O.NC1=NC=NC2=C1N=CN2[C@@H]1O[C@H](COP(=O)([O-])OP(=O)([O-])[O-])[C@@H](O)[C@H]1O.[H+]
Status: approved, chemically balanced.
Specific form of: L-seryl-[protein] + ATP = O-phospho-L-seryl-[protein] + ADP + H(+) (RHEA:17989)

Enzymes curated in Swiss-Prot (20 proteins, 11 organisms):
- Arabidopsis thaliana (Mouse-ear cress): PDK (Q9SBJ1; experimental; PMID:10631090, PMID:10737148)
- Homo sapiens (Human): PDK1 (Q15118; experimental; PMID:17683942, PMID:22195962, PMID:26942675, PMID:7499431); PDK2 (Q15119; experimental; PMID:15491150, PMID:16517984, PMID:19833728, PMID:7499431); PDK3 (Q15120; experimental; PMID:10748134, PMID:11486000, PMID:16436377); PDK4 (Q16654; experimental; PMID:21904029)
- Mus musculus (Mouse): Pdk4 (O70571); Pdk1 (Q8BFP9; by similarity); Pdk3 (Q922H2); Pdk2 (Q9JK42; physiological direction left-to-right; experimental; PMID:22360721)
- Rattus norvegicus (Rat): Pdk4 (O54937; experimental; PMID:11486000, PMID:9405293); Pdk1 (Q63065; experimental; PMID:11486000, PMID:11978179, PMID:12573248, PMID:8253790, PMID:9405293); Pdk2 (Q64536; experimental; PMID:11486000, PMID:12573248, PMID:18387944, PMID:22910903, PMID:7961963, PMID:9405293)
- Ascaris suum (Pig roundworm) (Ascaris lumbricoides): (O02623)
- Caenorhabditis elegans: pdhk-2 (Q02332)
- Drosophila melanogaster (Fruit fly): Pdk (P91622)
- Ictidomys tridecemlineatus (Thirteen-lined ground squirrel) (Spermophilus tridecemlineatus): PDK4 (O88345)
- Rhinolophus ferrumequinum (Greater horseshoe bat): PDK4 (Q1KMR4)
- Saccharomyces cerevisiae (strain ATCC 204508 / S288c) (Baker's yeast): PKP1 (P40530; curator inference; PMID:16643908, PMID:18180296); PKP2 (P53170; curator inference; PMID:18180296)
- Schizosaccharomyces pombe (strain 972 / ATCC 24843) (Fission yeast): pkp1 (Q9P6P9; by similarity)

Literature: PMID:12631265, PMID:15629119, PMID:11486000, PMID:4401694, PMID:15491151, PMID:17683942

Enzyme classification: EC 2.7.11.2, [pyruvate dehydrogenase (acetyl-transferring)] kinase
Gene Ontology function: GO:0004740 pyruvate dehydrogenase (acetyl-transferring) kinase activity
Cross-references: MetaCyc 2.7.11.2-RXN; KEGG R03449
Rhea entry RHEA:23052.
